Reactions recorded in BMDB (Bos taurus)

Galactosylceramide (d18:1/16:0) => Ceramide (d18:1/18:0); enzyme: galactosylceramidase
Dihydroceramide => Sphinganine; enzyme: alkaline ceramidase
Dimethylglycine + Water => Formaldehyde + Sarcosine; enzyme: pyruvate dehydrogenase phosphatase regulatory subunit, mitochondrial
Sarcosine + Water => Formaldehyde + Glycine; enzyme: pyruvate dehydrogenase phosphatase regulatory subunit, mitochondrial
Glycine + Adenosine triphosphate + Glycyl-tRNA => Adenosine monophosphate + Pyrophosphate + Glycyl-tRNA(Gly); enzyme: gars protein
L-Dihydroorotic acid + Quinone => Orotic acid + quinol; enzyme: dihydroorotate dehydrogenase (quinone), mitochondrial
Uridine 5'-monophosphate + Adenosine triphosphate => Uridine 5'-diphosphate + ADP; enzyme: cytidine/uridine monophosphate kinase 2
CDP + ADP <=> Cytidine monophosphate + Adenosine triphosphate; enzyme: cytidine/uridine monophosphate kinase 2
dCMP + Adenosine triphosphate => dCDP + ADP; enzyme: cytidine/uridine monophosphate kinase 2
Uridine 5'-diphosphate + ADP => Uridine triphosphate + 3'-AMP; enzyme: gtp:amp phosphotransferase ak3, mitochondrial
Uridine + Hydrogen phosphate => Uracil + Ribose 1-phosphate; enzyme: uridine phosphorylase
Deoxyuridine + Adenosine triphosphate => dUMP + ADP; enzyme: thymidine kinase, cytosolic
Thymidine + Adenosine triphosphate => 5-Thymidylic acid + ADP; enzyme: thymidine kinase, cytosolic
Deoxyuridine triphosphate + Water => dUMP + Hydrogen phosphate; enzyme: deoxyuridine triphosphatase
L-Methionine + oxidized thioredoxin => Methionine sulfoxide + reduced thioredoxin; enzyme: peptide-methionine (r)-s-oxide reductase
Formamidopyrimidine nucleoside triphosphate + Water => 2,5-Diaminopyrimidine nucleoside triphosphate + Formic acid; enzyme: gtp cyclohydrolase 1
Guanosine triphosphate + Water => Formamidopyrimidine nucleoside triphosphate + Formic acid; enzyme: gtp cyclohydrolase 1
2,5-Diaminopyrimidine nucleoside triphosphate => 2,5-Diamino-6-(5'-triphosphoryl-3',4'-trihydroxy-2'-oxopentyl)-amino-4-oxopyrimidine; enzyme: gtp cyclohydrolase 1
2,5-Diamino-6-(5'-triphosphoryl-3',4'-trihydroxy-2'-oxopentyl)-amino-4-oxopyrimidine => Dihydroneopterin triphosphate + Water; enzyme: gtp cyclohydrolase 1
Dihydroneopterin triphosphate => Dyspropterin + Triphosphate; enzyme: 6-pyruvoyl tetrahydrobiopterin synthase
19-Oxotestosterone + Oxygen + Reduced flavoprotein => Estradiol + Formic acid + Oxidized flavoprotein; enzyme: aromatase
Androstenedione + Oxygen + Reduced flavoprotein => 19-Hydroxyandrost-4-ene-3,17-dione + Water + Oxidized flavoprotein; enzyme: aromatase
Amylose => Glycogen; enzyme: 1,4-alpha-glucan branching enzyme 1
Glycogen => Dextrin; enzyme: alpha-amylase
4 Amylose => Glycogen + 2 Alpha-D-Glucose; enzyme: amylo-alpha-1, 6-glucosidase, 4-alpha-glucanotransferase
Inositol 1,3,4-trisphosphate + Water => 1D-Myo-inositol 1,3-bisphosphate + Hydrogen phosphate; enzyme: inositol polyphosphate-4-phosphatase type ii b
Retinyl ester + Water => 11-cis-Retinol + Fatty Acid; enzyme: retinoid isomerohydrolase
cis-b,b-Carotene + Oxygen => Retinal; enzyme: retinoid isomerohydrolase
Retinyl ester + DG(16:1(9Z)/22:0/0:0) => Vitamin A + TG(16:1(9Z)/22:0/16:1(9Z)); enzyme: patatin-like phospholipase domain-containing protein 2
Vitamin A => 4-Oxoretinol; enzyme: cytochrome p450 26b1
Retinoic acid => 4-Hydroxyretinoic acid; enzyme: cytochrome p450 26b1
4-Hydroxyretinoic acid => 4-oxo-Retinoic acid; enzyme: cytochrome p450 26b1
Retinoic acid => all-trans-18-Hydroxyretinoic acid; enzyme: cytochrome p450 26b1
Vitamin A + Reduced acceptor => All-trans-13,14-dihydroretinol + Acceptor; enzyme: retinol saturase
PIP2 => IP3; enzyme: pik3r6 protein
Eukaryotic translation initiation factor 4E-binding protein => Eukaryotic translation initiation factor 4E-binding protein with Phosphorylation; enzyme: serine/threonine-protein kinase mtor
Cyclic AMP + Rap guanine nucleotide exchange factor 3 + Guanosine triphosphate + Ras-related protein Rap-1A => Guanosine diphosphate + Ras-related protein Rap-1A; enzyme: rap guanine nucleotide exchange factor 2
GTPase HRas with GDP + Guanosine triphosphate => GTPase HRas with GTP + Guanosine diphosphate; enzyme: rap guanine nucleotide exchange factor 2
Cell division control protein 42 homolog with GDP + Guanosine triphosphate => Cell division control protein 42 homolog with GTP + Guanosine diphosphate; enzyme: rho guanine nucleotide exchange factor 9
Mitogen-activated protein kinase kinase kinase 1 => Mitogen-activated protein kinase kinase kinase 1 + Hydrogen phosphate; enzyme: cell division control protein 42 homolog
Dual specificity mitogen-activated protein kinase kinase 6 => Dual specificity mitogen-activated protein kinase kinase 6 + Hydrogen phosphate; enzyme: cell division control protein 42 homolog
Dual specificity mitogen-activated protein kinase kinase 7 => Dual specificity mitogen-activated protein kinase kinase 7 + Hydrogen phosphate; enzyme: aurora kinase a
Adenosine triphosphate => Pyrophosphate + Cyclic AMP; enzyme: adenylate cyclase 10
Adenosine triphosphate + L-Arginine + tRNA(Arg) => Adenosine monophosphate + Pyrophosphate + L-Arginyl-tRNA(Arg); enzyme: probable arginine--trna ligase, mitochondrial
Adenosine triphosphate + L-Arginine + tRNA(Arg) => Adenosine monophosphate + Pyrophosphate + L-Arginyl-tRNA(Arg); enzyme: arginine--trna ligase, cytoplasmic
Adenosine triphosphate + L-Cysteine + tRNA(Cys) => Adenosine monophosphate + Pyrophosphate + L-Cysteinyl-tRNA(Cys); enzyme: cars protein
Adenosine triphosphate + L-Cysteine + tRNA(Cys) => Adenosine monophosphate + Pyrophosphate + L-Cysteinyl-tRNA(Cys); enzyme: cysteine--trna ligase, mitochondrial
Adenosine triphosphate + L-Tryptophan + tRNA(Trp) => Adenosine monophosphate + Pyrophosphate + L-Tryptophyl-tRNA(Trp); enzyme: tryptophan--trna ligase, cytoplasmic
Adenosine triphosphate + L-Tryptophan + tRNA(Trp) => Adenosine monophosphate + Pyrophosphate + L-Tryptophyl-tRNA(Trp); enzyme: tryptophan--trna ligase, mitochondrial
Coagulation factor XI => Coagulation factor XIa; enzyme: coagulation factor xii
Fibrin (mesh) => Fibrin degradation products; enzyme: plasminogen
Precursors of Prothrombin and coagulation factors VII, IX, ad X => Prothrombin and coagulation factors VII, IX and X; enzyme: vitamin k-dependent gamma-carboxylase
Adenosine triphosphate + L-Glutamic acid + tRNA(Glu) <=> Adenosine monophosphate + Pyrophosphate + L-Glutamyl-tRNA(Glu); enzyme: glutamyl-prolyl-trna synthetase
Adenosine triphosphate + L-Threonine + tRNA(Thr) => Adenosine monophosphate + Pyrophosphate + L-Threonyl-tRNA(Thr); enzyme: threonine--trna ligase 1, cytoplasmic
Adenosine triphosphate + L-Threonine + tRNA(Thr) => Adenosine monophosphate + Pyrophosphate + L-Threonyl-tRNA(Thr); enzyme: threonyl-trna synthetase 2, mitochondrial
Selenomethionine + Adenosine triphosphate + tRNA(Met) => Selenomethionyl-tRNA(Met) + Adenosine monophosphate + Pyrophosphate; enzyme: methionine--trna ligase, cytoplasmic
L-Methionine + Adenosine triphosphate + tRNA(Met) => L-Methionyl-tRNA(Met) + Adenosine monophosphate + Pyrophosphate; enzyme: methionine--trna ligase, cytoplasmic
Succinyl-CoA + Hydrogen phosphate + Guanosine diphosphate <=> Succinic acid + Coenzyme A + Guanosine triphosphate; enzyme: succinate--coa ligase [adp/gdp-forming] subunit alpha, mitochondrial
Succinyl-CoA + Hydrogen phosphate + Guanosine diphosphate <=> Succinic acid + Coenzyme A + Guanosine triphosphate; enzyme: succinate--coa ligase [gdp-forming] subunit beta, mitochondrial
L-Alanine + Glyoxylic acid <=> Glycine + Pyruvic acid; enzyme: serine--pyruvate aminotransferase